The Two TMS DUF412 (DUF412) Family (TC 9.B.429)

Transporter Classification Database family. Class 9: Incompletely Characterized Transport Systems; subclass 9.B: Putative transport proteins.

9.B.412. The Two TMS DUF412 (DUF412) Family

These proteins are of about 140 aas in length and have two central TMSs.